# Ofloxacin Action Pathway (SMP0126931, PW128546)

Organism: Haemophilus influenzae
Category: Metabolite Pathway / Drug Action

## Summary
Ofloxacin is an antibacterial agent used for the treatment of bacterial infections in many parts of the body, including the respiratory tract, kidney, skin, soft tissue, and urinary tract. Ofloxacin inhibits DNA gyrase (topoisomerase II) and topoisomerase IV. These proteins prevent supercoiling in bacterial DNA. The inhibition of DNA gyrase (topoisomerase II) and topoisomerase IV causes supercoiling of the bacterial DNA. This prevents DNA replication.

## Genes in the diagram
parC, parE

## Compounds and other labels in the diagram
Inhibition; Magnesium; Ofloxacin

## References
PMID 29126136, PMID 9598779, PMID 7963747, PMID 17035499, PMID 16895934, PMID 17908946, PMID 17073264, PMID 9293187